UDP-N-acetyl-alpha-D-glucosamine biosynthesis in Streptococcus pyogenes serotype M3 (strain SSI-1)

Class: Nucleotide-sugar biosynthesis

Sub-pathway: N-acetyl-alpha-D-glucosamine 1-phosphate from alpha-D-glucosamine 6-phosphate (route II)
Step 2 of 2: Bifunctional protein GlmU, gene glmU (SPs1545), UniProt P0DB63, EC 2.7.7.23, 2.3.1.157
  alpha-D-glucosamine 1-phosphate + acetyl-CoA = N-acetyl-alpha-D-glucosamine 1-phosphate + CoA + H(+) [RHEA:13725]
  N-acetyl-alpha-D-glucosamine 1-phosphate + UTP + H(+) = UDP-N-acetyl-alpha-D-glucosamine + diphosphate [RHEA:13509]
  Cofactors: Mg(2+)
  Location: Cytoplasm
  Function: Catalyzes the last two sequential reactions in the de novo biosynthetic pathway for UDP-N-acetylglucosamine (UDP-GlcNAc). The C-terminal domain catalyzes the transfer of acetyl group from acetyl coenzyme A to glucosamine-1-phosphate (GlcN-1-P) to produce N-acetylglucosamine-1-phosphate (GlcNAc-1-P), which is converted into UDP-GlcNAc by the transfer of uridine 5-monophosphate (from uridine 5-triphosphate), a reaction catalyzed by the N-terminal domain.
  Evidence for the pathway: by sequence model

Sub-pathway: UDP-N-acetyl-alpha-D-glucosamine from N-acetyl-alpha-D-glucosamine 1-phosphate
Step 1 of 1: Bifunctional protein GlmU, gene glmU (SPs1545), UniProt P0DB63, EC 2.7.7.23, 2.3.1.157
  alpha-D-glucosamine 1-phosphate + acetyl-CoA = N-acetyl-alpha-D-glucosamine 1-phosphate + CoA + H(+) [RHEA:13725]
  N-acetyl-alpha-D-glucosamine 1-phosphate + UTP + H(+) = UDP-N-acetyl-alpha-D-glucosamine + diphosphate [RHEA:13509]
  Cofactors: Mg(2+)
  Location: Cytoplasm
  Function: Catalyzes the last two sequential reactions in the de novo biosynthetic pathway for UDP-N-acetylglucosamine (UDP-GlcNAc). The C-terminal domain catalyzes the transfer of acetyl group from acetyl coenzyme A to glucosamine-1-phosphate (GlcN-1-P) to produce N-acetylglucosamine-1-phosphate (GlcNAc-1-P), which is converted into UDP-GlcNAc by the transfer of uridine 5-monophosphate (from uridine 5-triphosphate), a reaction catalyzed by the N-terminal domain.
  Evidence for the pathway: by sequence model
